nimesulide
Ovis aries, Comparative Toxicogenomics Database, MeSH C012655

Nimesulide results in decreased expression of mRNA:
- DYNLT3, RCAN1 (PMID 12844343)
- PTGS2 (PMID 18450957)

Nimesulide results in decreased secretion of protein:
- POMC (PMID 18450957)

Nimesulide binds to protein:
- PTGS1 (PMID 20669977)

Nimesulide results in decreased activity of protein:
- PTGS2 (PMID 15866108)

Nimesulide results in increased expression of protein:
- PTGS2 (PMID 18450957)

Interactions in context:
- nimesulide inhibits the reaction [Betamethasone results in increased expression of DYNLT3 mRNA] (PMID 12844343)
- nimesulide inhibits the reaction [Aspirin results in decreased activity of PTGS1] (PMID 12398900)
- nimesulide inhibits the reaction [Indomethacin results in decreased activity of PTGS1] (PMID 12398900)
- [nimesulide results in decreased activity of PTGS2 protein] which results in decreased chemical synthesis of Dinoprostone (PMID 15866108)
- nimesulide inhibits the reaction [Betamethasone results in increased expression of RCAN1 mRNA] (PMID 12844343)
